Pathway: pyoverdin biosynthesis
Organism: Pseudomonas aeruginosa (strain ATCC 15692 / DSM 22644 / CIP 104116 / JCM 14847 / LMG 12228 / 1C / PRS 101 / PAO1)

Class: Siderophore biosynthesis

Member: Pyoverdin chromophore biosynthetic protein PvcC, gene pvcC (PA2256), UniProt O30372
  Cofactors: FAD
Member: L-ornithine N(5)-monooxygenase, gene pvdA (PA2386), UniProt Q51548, EC 1.14.13.195
  L-ornithine + NADPH + O2 = N(5)-hydroxy-L-ornithine + NADP(+) + H2O [RHEA:41508] PMID:17015659, PMID:17900176
  Cofactors: FAD
  Location: Cell inner membrane; Peripheral membrane protein; Cytoplasmic side
  Evidence for the pathway: experimental (PMID:8106324)
